SynGO synapse annotation of STX4
Organism: Homo sapiens
Type: Gene Ontology causal activity model
Rationale: In order to determine the subcellular localization of syntaxin 4, the authors of this report clone double myc tag C-terminally to the TMD of syntaxin 4 and thus enable surface expression assessment without cell permeabilization during the staining procedure. The protein show clear punctated surface expression, especially in dendrites. Permeabilization prior to staining with Triton X-100 was used for internal staining protocoll and the results show localization of syntaxin 4 to somatic structures. However, further subcellular localization analysis is not carried out.. Experimental description: Plasmid and viral constructs Syntaxin constructs for expression in neurons were based on human Stx3 (homologous to rat Stx3A) or Stx4, which were incorporated into a modified pcDNA4-TO/myc2-His (Invitrogen) expression vector containing two carboxyl terminal myc tags followed by a His6-tag [23].
Gene products: STX4

Annotated activities:
1. activity of STX4 [PMID 27662481]
   occurs in: postsynapse (part of glutamatergic synapse (part of hippocampal formation)) [PMID 27662481]